Regulon: T-box(Thr) regulon
Species: Streptococcus equi subsp. zooepidemicus MGCS10565
Database: RegPrecise 3
Biological process: Amino acid metabolism
Effector: Thr-tRNA
Regulator family: RF00230
Regulog: T-box(Thr) - Streptococcaceae
Regulator type: RNA regulatory element
Size: 1 genes in 1 operons
Method: comparative genomics reconstruction; positions are relative to the first gene's start codon

Regulated operons:
- thrS. Element: AATAATCAGGAAGAC... at -292 (score 68.5). Genes: thrS (Sez_1405): Threonyl-tRNA synthetase (EC 6.1.1.3).
